EC 3.4.24.34: neutrophil collagenase (BRENDA) (part 3 of 3)
Reaction: Cleavage of interstitial collagens in the triple helical domain. Unlike EC 3.4.24.7, interstitial collagenase, this enzyme cleaves type III collagen additional information slowly than type I

Protein in Rattus norvegicus: Sprague-Dawley [Li 2004]; studied in [Tsai 2010, Hsieh 2011]
Natural substrates and products in Rattus norvegicus: Type I collagen + H2O -> ? [Tsai 2010]; type III collagen + H2O -> ? [Tsai 2010]
Inhibitors (-) in Rattus norvegicus: MMP-8 inhibitor I (modulation of 5-fluorouracil pharmacokinetic by irradiation is reversed by MMP-8 inhibitor) [Hsieh 2011]
Expression in Rattus norvegicus: up-regulated (ibuprofen upregulates expressions of matrix metalloproteinase-8, as well as MMP-1, MMP-9, and MMP-13, without affecting expressions of types I and III collagen in tendon cells) [Tsai 2010]; up-regulated (the amount of plasma MMP-8 is increased by whole pelvic irradiation (2.8fold by 0.5 Gy and 5.3fold by 2 Gy) in comparison with controls) [Hsieh 2011]
Source tissue in Rattus norvegicus: osteoblast (expression of MMP-8 does not change significantly in ovariectomized rat) [Li 2004]; tendon (Achilles tendon, immunohistochemic analysis of MMP-8, overview) [Tsai 2010]; blood plasma [Hsieh 2011]
Cloning in Rattus norvegicus: MMP-8 expression anaylsis, overview [Tsai 2010]
Names used in Rattus norvegicus: collagenases-8 [Li 2004]; MMP-8 [Li 2004, Tsai 2010, Hsieh 2011]; Matrix metalloproteinase-8 [Tsai 2010]

Protein in Mus musculus C57BL/6: Mmp8 (O70138) [Daly 2016, Bian 2016, Atkinson 2016]
Substrates and products in Mus musculus C57BL/6: Mca-Arg-Pro-Lys-Pro-Val-Glu-Nva-Trp-Arg-Lys(Dnp)-NH2 + H2O -> ? [Bian 2016]; Mca-Lys-Pro-Leu-Gly-Leu-Dap(Dnp)-Ala-Arg-NH2 + H2O -> ? [Bian 2016]

Protein in Rattus norvegicus Sprague-Dawley: Sprague-Dawley [Li 2004]

Protein in Mus musculus C57/BL6J: C57BL/6J mice [Gutierrez-Fernandez 2007]

References:
[Li 2004] Li, J.; Liao, E.Y.; Dai, R.C.; Wei, Q.Y.; Luo, X.H. Effects of 17 beta-estradiol on the expression of interstitial collagenases-8 and -13 (MMP-8 and MMP-13) and tissue inhibitor of metalloproteinase-1 (TIMP-1) in ovariectomized rat osteoblastic cells (2004), J. Mol. Histol., 35, 723-731.
[Gutierrez-Fernandez 2007] Gutierrez-Fernandez, A.; Inada, M.; Balbin, M.; Fueyo, A.; Pitiot, A.S.; Astudillo, A.; Hirose, K.; Hirata, M.; Shapiro, S.D.; Noel, A.; Werb, Z.; Krane, S.M.; Lopez-Otin, C.; Puente, X.S. Increased inflammation delays wound healing in mice deficient in collagenase-2 (MMP-8) (2007), FASEB J., 21, 2580-2591.
[Tsai 2010] Tsai, W.C.; Hsu, C.C.; Chang, H.N.; Lin, Y.C.; Lin, M.S.; Pang, J.H. Ibuprofen upregulates expressions of matrix metalloproteinase-1, -8, -9, and -13 without affecting expressions of types I and III collagen in tendon cells (2010), J. Orthop. Res., 28, 487-491.
[Hsieh 2011] Hsieh, C.H.; Liu, C.Y.; Hsieh, Y.J.; Tai, H.C.; Wang, L.Y.; Tsai, T.H.; Chen, Y.J. Matrix metalloproteinase-8 mediates the unfavorable systemic impact of local irradiation on pharmacokinetics of anti-cancer drug 5-Fluorouracil (2011), PLoS ONE, 6, e21000.
[Daly 2016] Daly, M.C.; Atkinson, S.J.; Varisco, B.M.; Klingbeil, L.; Hake, P.; Lahni, P.; Piraino, G.; Wu, D.; Hogan, S.P.; Zingarelli, B.; Wong, H.R. Role of matrix metalloproteinase-8 as a mediator of injury in intestinal ischemia and reperfusion (2016), FASEB J., 30, 3453-3460 .
[Bian 2016] Bian, F.; Wang, C.; Tukler-Henriksson, J.; Pflugfelder, S.C.; Camodeca, C.; Nuti, E.; Rossello, A.; Li, D.Q.; de Paiva, C.S. MMP-8 is critical for dexamethasone therapy in alkali-burned corneas under dry eye conditions (2016), J. Cell. Physiol., 231, 2506-2516 .
[Atkinson 2016] Atkinson, S.J.; Varisco, B.M.; Sandquist, M.; Daly, M.N.; Klingbeil, L.; Kuethe, J.W.; Midura, E.F.; Harmon, K.; Opaka, A.; Lahni, P.; Piraino, G.; Hake, P.; Zingarelli, B.; Mortenson, J.E.; Wynn, J.L.; Wong, H.R. Matrix metalloproteinase-8 augments bacterial clearance in a juvenile sepsis model (2016), Mol. Med., 22, 455-463 .